MNXR203704: reaction in the MetaNetX namespace

Reaction: CTP + D-glycero-beta-D-manno-heptose 1-phosphate + H(+) = diphosphate + CDP-D-glycero-beta-D-manno-heptose
Mass and charge balanced.
Compounds:
- CTP (MNXM1103718; chebi:37563), C9H12N3O14P3, charge -4, SMILES NC1=NC(=O)N([C@@H]2O[C@H](COP(=O)([O-])OP(=O)([O-])OP(=O)([O-])[O-])[C@@H](O)[C@H]2O)C=C1
- D-glycero-beta-D-manno-heptose 1-phosphate (MNXM1107955; chebi:61593), C7H13O10P, charge -2, SMILES O=P([O-])([O-])O[C@@H]1O[C@H]([C@H](O)CO)[C@@H](O)[C@H](O)[C@@H]1O
- H(+) (MNXM1; mnx:PROTON), H, charge 1, SMILES [H+]
- diphosphate (MNXM11; chebi:33019), HO7P2, charge -3, SMILES [H]OP(=O)([O-])OP(=O)([O-])[O-]
- CDP-D-glycero-beta-D-manno-heptose (MNXM1412446; chebi:232883), C16H25N3O17P2, charge -2, SMILES NC1=NC(=O)N([C@@H]2O[C@H](COP(=O)([O-])OP(=O)([O-])O[C@@H]3O[C@H]([C@H](O)CO)[C@@H](O)[C@H](O)[C@@H]3O)[C@@H](O)[C@H]2O)C=C1

The same reaction in each source database:
- Rhea 83315: D-glycero-beta-D-manno-heptose 1-phosphate + CTP + H(+) = CDP-D-glycero-beta-D-manno-heptose + diphosphate
